(3R,6R)-hydroxy-alpha-ionone (cpd39566) in ModelSEED biochemistry

formula C13H20O2, charge 0; SMILES CC(=O)/C=C/[C@H]1C(C)=C[C@H](O)CC1(C)C; InChIKey FDSNVAKZRJLMJN-WTIVYXKASA-N

Synonyms: (3R,6R)-hydroxy-epsilon-ionone

ChEBI 177904

Formed in:
- O2 + Lutein => (3R)-3-hydroxy-10'-apo-beta-carotenal + (3R,6R)-hydroxy-alpha-ionone (rxn56524)
- O2 + (3R,6R)-3-hydroxy-10'-apo-alpha-carotenal => 4,9-dimethyldodeca-2,4,6,8,10-pentaene-1,12-dial + (3R,6R)-hydroxy-alpha-ionone (rxn56526)